VDR: innate immunity interactions
Curated in InnateDB. Organism: Homo sapiens.

CD14 interacts with VDR (physical association; CD14 dna). chromatin immunoprecipitation assay, monocyte, peripheral blood, PMID 24185200
Complex of 3 interactors (physical association). electrophoretic mobility supershift assay, PMID 14507914
Complex of 3 interactors (physical association). electrophoretic mobility supershift assay, epithelial cell, colorectal adenocarcinoma cell line, PMID 17696881
Complex of 4 interactors (physical association; CAMP dna). chromatin immunoprecipitation assay, epithelial cell of lung, lung adenocarcinoma cell line, PMID 25078430
FANCE interacts with VDR (physical association; FANCE dna). chromatin immunoprecipitation assay, monocyte, peripheral blood, PMID 24185200
HBEGF interacts with VDR (physical association; HBEGF dna). chromatin immunoprecipitation assay, monocyte, peripheral blood, PMID 24185200
IGHE interacts with VDR (physical association; IGHE dna). chromatin immunoprecipitation assay, B cell, peripheral blood mononuclear cell, PMID 20926124
NFKBIA interacts with VDR (physical association; NFKBIA dna). chromatin immunoprecipitation assay, monocyte, peripheral blood, PMID 24185200
PDCD1LG2 interacts with VDR (physical association; PDCD1LG2 dna). chromatin immunoprecipitation assay, monocyte, peripheral blood, PMID 24185200
Phosphorylation of VDR by SRPK1 (phosphorylation reaction; SRPK1 as enzyme, VDR as enzyme target). protein kinase assay, PMID 23602568
SRC physically interacts with VDR (physical interaction). two hybrid, PMID 12893883; two hybrid, PMID 15919723; two hybrid, PMID 12796488; pull down, PMID 12796488; two hybrid, PMID 15604093; pull down, PMID 15249124; pull down, PMID 21917910
TMEM37 interacts with VDR (physical association; TMEM37 dna). chromatin immunoprecipitation assay, monocyte, peripheral blood, PMID 24185200
TRPV4 interacts with VDR (physical association; TRPV4 dna). chromatin immunoprecipitation assay, B cell, peripheral blood mononuclear cell, PMID 20926124
VDR interacts with CAMP (transcriptional regulation; CAMP dna). chromatin immunoprecipitation assay, squamous epithelial cell, tongue, PMID 15322146
VDR interacts with CEBPA (physical association; VDR dna). chromatin immunoprecipitation assay, epithelial cell, breast adenocarcinoma cell line, PMID 19054766
VDR interacts with NOD2 (physical association; NOD2 dna). chromatin immunoprecipitation assays, squamous epithelial cell, oral squamous cell carcinoma cell line, PMID 19948723
VDR interacts with SMARCA2 (physical association; VDR dna). chromatin immunoprecipitation assay, epithelial cell, breast adenocarcinoma cell line, PMID 19054766